Glucosamine
Rattus norvegicus, Comparative Toxicogenomics Database, MeSH D005944

Glucosamine results in decreased expression of mRNA:
- Adam15, Adamts1, Azin1, Bgn, Bmp4, Bmp6, Ca3, Ccnb1, Cdc20, Cdc23, Cdk1, Cdkn3, Cenpf, Ckap2, Clta, Col11a1, Col8a1, Csf1, Cxcl1, Cxcl12, Dusp7, Dync1i1, Epas1, Fgf7, Gatm, Grem1, Hapln1, Hmmr, Hpgd, Hsp90b1, Igfbp3, Ikbkg, Il13ra1, Il33, Junb, Kif11, Kif4a, Mki67, Nedd4, Nfkbia, Nuf2, Pla2g2a, Pla2g5, Plk1, Plpp3, Prc1, Pttg1, Racgap1, Sdc2, Sdc4, Selenbp1, Sfrp2, Shcbp1, Slc4a4, Smpd3, Sox4, Tacc3, Testin, Thbs4, Tk1, Tnfaip6, Top2a, Vcan, Vegfd (PMID 17109745)
- Gck, Slc2a2, Ucp2 (PMID 11893929)
- Il1b, Nos2, Ptgs2 (PMID 20737476)
- Mef2a, Ppargc1a, Slc2a4 (PMID 20165829)
- Il6, Tnf (PMID 19098112)

Glucosamine results in increased expression of mRNA:
- Abcg1, Adam17, Adamts4, Akr1b15, Bmp7, Ccl2, Ccl20, Ccl7, Cd28, Csf2, Csf3, Cxcl2, Cxcl3, Ddit4l, Dusp5, Fgf9, Fgfr1, Fxyd2, Hmga1, Igfbp5, Il1a, Il1b, Isyna1, Jak2, Lama4, Mafb, Mmp10, Mmp12, Mmp13, Mmp2, Mmp3, Mmp9, Nfkbib, Nos2, Serpinb2, Slc23a2, Slc7a8, Timp1, Timp3, Vamp1 (PMID 17109745)
- Adipoq, Fabp4, Pparg (PMID 15694357)
- Atf6, Hspa5, Xbp1 (PMID 20165829)
- B3gat3 (PMID 11801247)
- Hk1 (PMID 11893929)

Glucosamine results in decreased expression of protein:
- Mef2a, Ppargc1a, Slc2a4 (PMID 20165829)
- Fn1, Txn1 (PMID 17178593)
- Cdkn1b (PMID 15654767)

Glucosamine results in decreased activity of protein:
- Icam1, Mpo (PMID 19098112)
- Nfkb1, Rela (PMID 20737476)

Glucosamine results in increased expression of protein:
- Cdkn1a (PMID 15654767)
- Txnip (PMID 17178593)
- Vegfa (PMID 16324875)

Glucosamine affects the expression of mRNA:
- Pdgfa, Pla2g4a, Timp2 (PMID 17109745)

Glucosamine analog results in increased expression of mRNA:
- Ccn2, Tgfb1 (PMID 21466783)

Glucosamine analog results in decreased expression of mRNA:
- Il6, Tnf (PMID 20093129)

Glucosamine results in increased degradation of protein:
- Apob (PMID 15618547)

Glucosamine results in increased phosphorylation of protein:
- Eif2s1 (PMID 16324875)

Glucosamine results in decreased phosphorylation of protein:
- Nfkbia (PMID 19098112)

Glucosamine affects the expression of:
- Nr1h4 (PMID 19373748)

Interactions in context:
- Glucosamine inhibits the reaction [IL1B results in decreased expression of ACAN mRNA] (PMID 17109745)
- Glucosamine affects the reaction [IL1B results in decreased expression of ADAM15 mRNA] (PMID 17109745)
- IL1B affects the reaction [Glucosamine results in decreased expression of ADAM15 mRNA] (PMID 17109745)
- Glucosamine inhibits the reaction [IL1B results in increased expression of ADAM17 mRNA] (PMID 17109745)
- IL1B affects the reaction [Glucosamine results in increased expression of ADAM17 mRNA] (PMID 17109745)
- Glucosamine inhibits the reaction [IL1B results in increased expression of ADAMTS1 mRNA] (PMID 17109745)
- IL1B inhibits the reaction [Glucosamine results in decreased expression of ADAMTS1 mRNA] (PMID 17109745)
- [LEPR protein affects the susceptibility to Glucosamine] which affects the expression of ALB protein (PMID 33345901)
- Oleic Acid inhibits the reaction [Glucosamine results in increased degradation of APOB protein] (PMID 15618547)
- Glucosamine inhibits the reaction [IL1B results in increased expression of ASS1 mRNA] (PMID 17109745)
- 4-phenylbutyric acid inhibits the reaction [Glucosamine results in increased expression of ATF6 mRNA] (PMID 20165829)
- ATF6 mutant form inhibits the reaction [Glucosamine results in decreased expression of MEF2A mRNA] (PMID 20165829)
- ATF6 mutant form inhibits the reaction [Glucosamine results in decreased expression of MEF2A protein] (PMID 20165829)
- ATF6 mutant form inhibits the reaction [Glucosamine results in decreased expression of PPARGC1A mRNA] (PMID 20165829)
- ATF6 mutant form inhibits the reaction [Glucosamine results in decreased expression of PPARGC1A protein] (PMID 20165829)
- ATF6 mutant form inhibits the reaction [Glucosamine results in decreased expression of SLC2A4 mRNA] (PMID 20165829)
- ATF6 mutant form inhibits the reaction [Glucosamine results in decreased expression of SLC2A4 protein] (PMID 20165829)
- ursodoxicoltaurine inhibits the reaction [Glucosamine results in increased expression of ATF6 mRNA] (PMID 20165829)
- IL1B promotes the reaction [Glucosamine results in increased expression of AZIN1 mRNA] (PMID 17109745)
- Glucosamine inhibits the reaction [IL1B protein results in decreased activity of B3GAT3 protein] (PMID 11229466)
- Glucosamine inhibits the reaction [IL1B protein results in decreased expression of B3GAT3 mRNA] (PMID 11229466)
- [XDH protein co-treated with Hypoxanthine] inhibits the reaction [Glucosamine results in increased expression of B3GAT3 mRNA] (PMID 11801247)
- Glucosamine inhibits the reaction [IL1B results in increased expression of BGN mRNA] (PMID 17109745)
- IL1B affects the reaction [Glucosamine results in decreased expression of BGN mRNA] (PMID 17109745)
- Glucosamine inhibits the reaction [IL1B results in increased expression of BMP2 mRNA] (PMID 17109745)
- Glucosamine promotes the reaction [IL1B results in decreased expression of BMP4 mRNA] (PMID 17109745)
- Glucosamine inhibits the reaction [IL1B results in increased expression of BMP6 mRNA] (PMID 17109745)
- Glucosamine inhibits the reaction [IL1B results in increased expression of BMP7 mRNA] (PMID 17109745)
- Glucosamine inhibits the reaction [IL1B results in increased expression of CCL2 mRNA] (PMID 17109745)
- IL1B promotes the reaction [Glucosamine results in increased expression of CCL2 mRNA] (PMID 17109745)
- Glucosamine inhibits the reaction [IL1B results in increased expression of CCL20 mRNA] (PMID 17109745)
- IL1B promotes the reaction [Glucosamine results in increased expression of CCL20 mRNA] (PMID 17109745)
- Glucosamine inhibits the reaction [IL1B results in increased expression of CCL22 mRNA] (PMID 17109745)
- Glucosamine inhibits the reaction [IL1B results in increased expression of CCL3 mRNA] (PMID 17109745)
- Glucosamine inhibits the reaction [IL1B results in increased expression of CCL5 mRNA] (PMID 17109745)
- Glucosamine inhibits the reaction [IL1B results in increased expression of CCL7 mRNA] (PMID 17109745)
- IL1B promotes the reaction [Glucosamine results in increased expression of CCL7 mRNA] (PMID 17109745)
- Glucosamine inhibits the reaction [IL1B results in decreased expression of COL11A1 mRNA] (PMID 17109745)
- IL1B affects the reaction [Glucosamine results in decreased expression of COL11A1 mRNA] (PMID 17109745)
- Glucosamine inhibits the reaction [IL1B results in decreased expression of COL2A1 mRNA] (PMID 17109745)
- Glucosamine inhibits the reaction [IL1B results in decreased expression of COL3A1 mRNA] (PMID 17109745)
- Glucosamine inhibits the reaction [IL1B results in increased expression of COL8A1 mRNA] (PMID 17109745)
- IL1B inhibits the reaction [Glucosamine results in decreased expression of COL8A1 mRNA] (PMID 17109745)
- Glucosamine inhibits the reaction [IL1B results in increased expression of CSF1 mRNA] (PMID 17109745)
- IL1B inhibits the reaction [Glucosamine results in decreased expression of CSF1 mRNA] (PMID 17109745)
- Glucosamine inhibits the reaction [IL1B results in increased expression of CSF2 mRNA] (PMID 17109745)
- Glucosamine inhibits the reaction [IL1B results in increased expression of CSF3 mRNA] (PMID 17109745)
- Glucosamine inhibits the reaction [IL1B results in increased expression of CXCL1 mRNA] (PMID 17109745)
- IL1B inhibits the reaction [Glucosamine results in decreased expression of CXCL1 mRNA] (PMID 17109745)
- Glucosamine inhibits the reaction [IL1B results in increased expression of CXCL10 mRNA] (PMID 17109745)
- Glucosamine inhibits the reaction [IL1B results in increased expression of CXCL11 mRNA] (PMID 17109745)
- Glucosamine promotes the reaction [IL1B results in decreased expression of CXCL12 mRNA] (PMID 17109745)
- IL1B affects the reaction [Glucosamine results in decreased expression of CXCL12 mRNA] (PMID 17109745)
- Glucosamine inhibits the reaction [IL1B results in increased expression of CXCL2 mRNA] (PMID 17109745)
- IL1B promotes the reaction [Glucosamine results in increased expression of CXCL2 mRNA] (PMID 17109745)
- Glucosamine inhibits the reaction [IL1B results in increased expression of CXCL3 mRNA] (PMID 17109745)
- IL1B promotes the reaction [Glucosamine results in increased expression of CXCL3 mRNA] (PMID 17109745)
- Glucosamine inhibits the reaction [IL1B results in increased expression of CXCL5 mRNA] (PMID 17109745)
- Glucosamine inhibits the reaction [IL1B results in increased expression of DUSP5 mRNA] (PMID 17109745)
- Glucosamine inhibits the reaction [IL1B results in increased expression of DUSP7 mRNA] (PMID 17109745)
- IL1B affects the reaction [Glucosamine results in decreased expression of DUSP7 mRNA] (PMID 17109745)
- EIF2AK3 gene mutant form inhibits the reaction [Glucosamine results in increased phosphorylation of EIF2S1 protein] (PMID 16324875)
- Glucosamine inhibits the reaction [IL1B results in increased expression of EPAS1 mRNA] (PMID 17109745)
- IL1B affects the reaction [Glucosamine results in decreased expression of EPAS1 mRNA] (PMID 17109745)
- Glucosamine promotes the reaction [Glucose results in increased expression of FGF2 mRNA] (PMID 1518840)
- IL1B inhibits the reaction [Glucosamine results in decreased expression of FGF7 mRNA] (PMID 17109745)
- Glucosamine inhibits the reaction [IL1B results in increased expression of FGF9 mRNA] (PMID 17109745)
- Glucosamine inhibits the reaction [IL1B results in decreased expression of FGFR1 mRNA] (PMID 17109745)
- [Glucosamine co-treated with INS1 protein] affects the localization of GFPT1 protein (PMID 9453242)
- Glucosamine inhibits the reaction [IL1B results in increased expression of GREM1 mRNA] (PMID 17109745)
- IL1B inhibits the reaction [Glucosamine results in decreased expression of GREM1 mRNA] (PMID 17109745)
- Glucosamine inhibits the reaction [IL1B results in decreased expression of HAPLN1 mRNA] (PMID 17109745)
- IL1B promotes the reaction [Glucosamine results in decreased expression of HAPLN1 mRNA] (PMID 17109745)
- 4-phenylbutyric acid inhibits the reaction [Glucosamine results in increased expression of HSPA5 mRNA] (PMID 20165829)
- ursodoxicoltaurine inhibits the reaction [Glucosamine results in increased expression of HSPA5 mRNA] (PMID 20165829)
- Glucosamine inhibits the reaction [Lipopolysaccharides results in increased expression of ICAM1 protein] (PMID 19098112)
- Glucosamine inhibits the reaction [IL1B results in increased expression of IGFBP3 mRNA] (PMID 17109745)
- IL1B inhibits the reaction [Glucosamine results in increased expression of IGFBP3 mRNA] (PMID 17109745)
- Glucosamine inhibits the reaction [IL1B results in increased expression of IGFBP5 mRNA] (PMID 17109745)
- Glucosamine inhibits the reaction [IL1B results in increased expression of IKBKG mRNA] (PMID 17109745)
- IL1B affects the reaction [Glucosamine results in decreased expression of IKBKG mRNA] (PMID 17109745)
- Glucosamine inhibits the reaction [IL1B results in increased expression of IL11 mRNA] (PMID 17109745)
- Glucosamine inhibits the reaction [IL1B results in increased expression of IL13RA1 mRNA] (PMID 17109745)
- Glucosamine inhibits the reaction [IL1B results in increased expression of IL1A mRNA] (PMID 17109745)
- IL1B affects the reaction [Glucosamine results in increased expression of IL1A mRNA] (PMID 17109745)
- Glucosamine affects the reaction [IL1B results in decreased expression of OAT mRNA] (PMID 17109745)
- Glucosamine inhibits the reaction [IL1B protein results in increased abundance of Dinoprostone] (PMID 11229466)
- Glucosamine inhibits the reaction [IL1B protein results in increased abundance of Nitric Oxide] (PMID 11229466, 17109745)
- Glucosamine inhibits the reaction [IL1B protein results in increased expression of MMP3 mRNA] (PMID 11229466)
- Glucosamine inhibits the reaction [IL1B results in decreased expression of LAMA4 mRNA] (PMID 17109745)
- Glucosamine inhibits the reaction [IL1B results in decreased expression of SDC2 mRNA] (PMID 17109745)
- Glucosamine inhibits the reaction [IL1B results in decreased expression of SOX4 mRNA] (PMID 17109745)
- Glucosamine inhibits the reaction [IL1B results in decreased expression of THBS4 mRNA] (PMID 17109745)
- Glucosamine inhibits the reaction [IL1B results in decreased expression of TIMP2 mRNA] (PMID 17109745)
- Glucosamine inhibits the reaction [IL1B results in decreased expression of TIMP3 mRNA] (PMID 17109745)
- Glucosamine inhibits the reaction [IL1B results in increased expression of IL1B mRNA] (PMID 17109745)
- Glucosamine inhibits the reaction [IL1B results in increased expression of IL23R mRNA] (PMID 17109745)
- Glucosamine inhibits the reaction [IL1B results in increased expression of IL6 mRNA] (PMID 17109745)
- Glucosamine inhibits the reaction [IL1B results in increased expression of JAK2 mRNA] (PMID 17109745)
- Glucosamine inhibits the reaction [IL1B results in increased expression of JUNB mRNA] (PMID 17109745)
- Glucosamine inhibits the reaction [IL1B results in increased expression of MMP10 mRNA] (PMID 17109745)
- Glucosamine inhibits the reaction [IL1B results in increased expression of MMP12 mRNA] (PMID 17109745)
- Glucosamine inhibits the reaction [IL1B results in increased expression of MMP13 mRNA] (PMID 17109745)
- Glucosamine inhibits the reaction [IL1B results in increased expression of MMP3 mRNA] (PMID 17109745)
- Glucosamine inhibits the reaction [IL1B results in increased expression of MMP9 mRNA] (PMID 17109745)
- Glucosamine inhibits the reaction [IL1B results in increased expression of NFKBIA mRNA] (PMID 17109745)
- Glucosamine inhibits the reaction [IL1B results in increased expression of NFKBIB mRNA] (PMID 17109745)
- Glucosamine inhibits the reaction [IL1B results in increased expression of NGF mRNA] (PMID 17109745)
- Glucosamine inhibits the reaction [IL1B results in increased expression of NOS2 mRNA] (PMID 17109745)
- Glucosamine inhibits the reaction [IL1B results in increased expression of PDGFA mRNA] (PMID 17109745)
- Glucosamine inhibits the reaction [IL1B results in increased expression of PLA2G2A mRNA] (PMID 17109745)
- Glucosamine inhibits the reaction [IL1B results in increased expression of PLA2G4A mRNA] (PMID 17109745)
- Glucosamine inhibits the reaction [IL1B results in increased expression of PLA2G5 mRNA] (PMID 17109745)
- Glucosamine inhibits the reaction [IL1B results in increased expression of RELB mRNA] (PMID 17109745)
- Glucosamine inhibits the reaction [IL1B results in increased expression of SDC4 mRNA] (PMID 17109745)
- Glucosamine inhibits the reaction [IL1B results in increased expression of SLC7A8 mRNA] (PMID 17109745)
- Glucosamine inhibits the reaction [IL1B results in increased expression of TIMP1 mRNA] (PMID 17109745)
- Glucosamine inhibits the reaction [IL1B results in increased expression of TNFAIP6 mRNA] (PMID 17109745)
- Glucosamine inhibits the reaction [IL1B results in increased expression of TNK2 mRNA] (PMID 17109745)
- Glucosamine inhibits the reaction [IL1B results in increased expression of VCAN mRNA] (PMID 17109745)
- Glucosamine inhibits the reaction [Lipopolysaccharides results in increased expression of IL1B mRNA] (PMID 20737476)
- IL1B affects the reaction [Glucosamine affects the expression of PDGFA mRNA] (PMID 17109745)
- IL1B affects the reaction [Glucosamine results in decreased expression of JUNB mRNA] (PMID 17109745)
- IL1B affects the reaction [Glucosamine results in decreased expression of TNFAIP6 mRNA] (PMID 17109745)
- IL1B affects the reaction [Glucosamine results in decreased expression of VCAN mRNA] (PMID 17109745)
- IL1B affects the reaction [Glucosamine results in increased expression of JAK2 mRNA] (PMID 17109745)
- IL1B affects the reaction [Glucosamine results in increased expression of LAMA4 mRNA] (PMID 17109745)
- IL1B affects the reaction [Glucosamine results in increased expression of MMP9 mRNA] (PMID 17109745)
- IL1B affects the reaction [Glucosamine results in increased expression of NFKBIB mRNA] (PMID 17109745)
- IL1B affects the reaction [Glucosamine results in increased expression of TIMP3 mRNA] (PMID 17109745)
- IL1B inhibits the reaction [Glucosamine results in decreased expression of NFKBIA mRNA] (PMID 17109745)
- IL1B inhibits the reaction [Glucosamine results in decreased expression of PLA2G2A mRNA] (PMID 17109745)
- IL1B inhibits the reaction [Glucosamine results in decreased expression of PLA2G5 mRNA] (PMID 17109745)
- IL1B inhibits the reaction [Glucosamine results in decreased expression of SDC4 mRNA] (PMID 17109745)
- IL1B inhibits the reaction [Glucosamine results in decreased expression of SLC7A8 mRNA] (PMID 17109745)
- IL1B promotes the reaction [Glucosamine results in decreased expression of SDC2 mRNA] (PMID 17109745)
- IL1B promotes the reaction [Glucosamine results in decreased expression of THBS4 mRNA] (PMID 17109745)
- IL1B promotes the reaction [Glucosamine results in increased expression of MMP10 mRNA] (PMID 17109745)
- IL1B promotes the reaction [Glucosamine results in increased expression of MMP12 mRNA] (PMID 17109745)
- IL1B promotes the reaction [Glucosamine results in increased expression of MMP13 mRNA] (PMID 17109745)
- IL1B promotes the reaction [Glucosamine results in increased expression of MMP2 mRNA] (PMID 17109745)
- IL1B promotes the reaction [Glucosamine results in increased expression of MMP3 mRNA] (PMID 17109745)
- IL1B promotes the reaction [Glucosamine results in increased expression of NOS2 mRNA] (PMID 17109745)
- IL1B promotes the reaction [Glucosamine results in increased expression of TIMP1 mRNA] (PMID 17109745)
- [IL1B protein co-treated with Glucosamine] results in increased expression of IL1R2 mRNA (PMID 11801247)
- Glucosamine inhibits the reaction [Lipopolysaccharides results in increased secretion of IL6 protein] (PMID 19098112)
- 4-phenylbutyric acid inhibits the reaction [Glucosamine inhibits the reaction [INS1 results in increased uptake of Deoxyglucose]] (PMID 20165829)
- Glucosamine inhibits the reaction [Glucose results in increased secretion of INS1 protein] (PMID 11893929)
- Glucosamine inhibits the reaction [INS1 protein results in increased uptake of Deoxyglucose] (PMID 9453242)
- Glucosamine inhibits the reaction [INS1 results in increased uptake of Deoxyglucose] (PMID 20165829)
- ursodoxicoltaurine inhibits the reaction [Glucosamine inhibits the reaction [INS1 results in increased uptake of Deoxyglucose]] (PMID 20165829)
- LEPR protein affects the susceptibility to Glucosamine (PMID 33345901)
- 4-phenylbutyric acid inhibits the reaction [Glucosamine results in decreased expression of MEF2A mRNA] (PMID 20165829)
- 4-phenylbutyric acid inhibits the reaction [Glucosamine results in decreased expression of MEF2A protein] (PMID 20165829)
- ursodoxicoltaurine inhibits the reaction [Glucosamine results in decreased expression of MEF2A mRNA] (PMID 20165829)
- ursodoxicoltaurine inhibits the reaction [Glucosamine results in decreased expression of MEF2A protein] (PMID 20165829)
- Glucosamine inhibits the reaction [Lipopolysaccharides results in increased phosphorylation of NFKBIA protein] (PMID 19098112)
- Glucosamine inhibits the reaction [Lipopolysaccharides results in increased expression of NOS2 mRNA] (PMID 20737476)
- 4-phenylbutyric acid inhibits the reaction [Glucosamine results in decreased expression of PPARGC1A mRNA] (PMID 20165829)
- 4-phenylbutyric acid inhibits the reaction [Glucosamine results in decreased expression of PPARGC1A protein] (PMID 20165829)
- ursodoxicoltaurine inhibits the reaction [Glucosamine results in decreased expression of PPARGC1A mRNA] (PMID 20165829)
- ursodoxicoltaurine inhibits the reaction [Glucosamine results in decreased expression of PPARGC1A protein] (PMID 20165829)
- Glucosamine inhibits the reaction [Lipopolysaccharides results in increased expression of PTGS2 mRNA] (PMID 20737476)
- 4-phenylbutyric acid inhibits the reaction [Glucosamine results in decreased expression of SLC2A4 mRNA] (PMID 20165829)
- 4-phenylbutyric acid inhibits the reaction [Glucosamine results in decreased expression of SLC2A4 protein] (PMID 20165829)
- ursodoxicoltaurine inhibits the reaction [Glucosamine results in decreased expression of SLC2A4 mRNA] (PMID 20165829)
- ursodoxicoltaurine inhibits the reaction [Glucosamine results in decreased expression of SLC2A4 protein] (PMID 20165829)
- Glucosamine promotes the reaction [Glucose results in increased expression of TGFA mRNA] (PMID 1518840)
- [Glucose co-treated with Glucosamine] results in increased expression of TGFA protein (PMID 1518840)
- Glucosamine inhibits the reaction [Lipopolysaccharides results in increased expression of TNF mRNA] (PMID 16445576, 20737476)
- Glucosamine inhibits the reaction [Lipopolysaccharides results in increased expression of TNF protein] (PMID 19098112)
- Glucosamine inhibits the reaction [Lipopolysaccharides results in increased secretion of TNF protein] (PMID 19098112)
- 4-phenylbutyric acid inhibits the reaction [Glucosamine results in increased expression of XBP1 mRNA] (PMID 20165829)
- ursodoxicoltaurine inhibits the reaction [Glucosamine results in increased expression of XBP1 mRNA] (PMID 20165829)
- [XDH protein co-treated with Hypoxanthine] inhibits the reaction [Glucosamine results in increased abundance of Proteoglycans] (PMID 11801247)

Effects on cell and tissue processes:
- Chondroitin Sulfates affects the reaction [[LEPR protein affects the susceptibility to Glucosamine] which affects bone development], in Lung (PMID 33345901)
- [LEPR protein affects the susceptibility to Glucosamine] which affects bone development, in Lung (PMID 33345901)
- Glucosamine results in increased glycosylation, in Islets of Langerhans (PMID 10623569)
- Chondroitin Sulfates affects the reaction [[LEPR protein affects the susceptibility to Glucosamine] which affects inflammatory response], in Prostate (PMID 33345901)
- [LEPR protein affects the susceptibility to Glucosamine] which affects inflammatory response, in Prostate (PMID 33345901)
